# KLHL17 (kelch like family member 17)

Organism: Homo sapiens
Source: UbiBrowser, known E3 ligase substrates

E3 family: BTB_3

Substrates (1):
- GRIK2 (glutamate ionotropic receptor kainate type subunit 2): The BCR(KLHL17) mediates the ubiquitination and subsequenct degradation of GLUR6
